Organism: Sphaeropteris cooperi (Australian tree fern) (Cyathea cooperi)

Member: Light-independent protochlorophyllide reductase subunit B, gene chlB, UniProt Q33076, EC 1.3.7.7
  chlorophyllide a + oxidized 2[4Fe-4S]-[ferredoxin] + 2 ADP + 2 phosphate = protochlorophyllide a + reduced 2[4Fe-4S]-[ferredoxin] + 2 ATP + 2 H2O [RHEA:28202]
  Cofactors: [4Fe-4S] cluster
  Location: Plastid, chloroplast

Pathway: chlorophyll biosynthesis (light-independent) (porphyrin-containing compound metabolism) in Sphaeropteris cooperi (Australian tree fern) (Cyathea cooperi).
